Microbiota in cerebrovascular disease: A key player and future therapeutic target
Microbiota in cerebrovascular disease: A key player and future therapeutic target. Shuichi Tonomura, et al. J Cereb Blood Flow Metab. 2020 Jul;40(7):1368-1380. PMC7308516, F2

The interactions of the microbiota with the host immune system. Bidirectional interactions between the mucosal immune system and the microbiota. These include (1) the mucus layer, (2) epithelial cells (intercellular tight junction, antimicrobial peptide secretion, recognitions of MAMPs), (3) innate immunity (hematopoiesis, IgA secretion in LP, Inflammasome), and (4) acquired immunity (Th17 cell activation, DCs in LP, M-cells and APC cells in Peyer’s patches, regional lymph nodes). As a recognition of MAMPs in epithelial cells, for instance, TLR4－MD2 complex binding to LPS activates NF-κB and MAPK via the MyD88-dependent signaling pathway. Microbes control inflammatory reaction in epithelial cells activating or inhibiting these pathways (GAS6-TAMR axis, MD2, MyD88, SIGIRR, PPARγ). Metabolites or MAMPs of microbiota have a role in educating the host innate system. In bone marrow, SCFAs promote DC maturation and PAMPs induce MCP1 production in MSC, resulting in monocyte migration. Epithelial cell-derived cytokines TSLP and APRIL promote class-switch recombination and the production of IgA by B cells in intestinal LP, transmitted into mucosal layer. Not only microbiota, but also FUBA or SCFAs influence the inflammasome involving caspase 1 and proinflammatory cytokines. Th17 cell differentiation induced by commensal microbiota, including SBF, produce IL-17 and IL-22, which play a homeostatic role in microbiota–host interactions. The M-cell of Peyer’s patches transfers the luminal antigen to DCs and APCs, which is drained and induces T cell-dependent B cell maturation in MLNs. APC: antigen-presenting cell; APRIL: aproliferation-inducing ligand; DCs: dendritic cells; FUBA: functional bacterial amyloid; GAS6: growth-arrest specific gene 6; G-CSF: granulocyte-colony stimulating factor; GPR43: G-protein coupled receptor 43; IgA: immunoglobulin A; IL: interleukin; LP: lamina propria; LPS: lipopolysaccharide; M cell: microfold cell; MAMPs: microorganism-associated molecular patterns; MAPK: mitogen-activated protein kinase; MCP1: monocyte chemoattractant protein 1; MD2: myeloid differentiation factor 2; MLN: mesenteric lymph node; MSC: mesenchymal stem cell; MyD88: myeloid differentiation factor 88; NF-κB: nuclear factor-κB; PPARγ: peroxisome proliferator activated receptor γ; SBF: segmented filamentous bacterium; SCFAs: short-chain fatty acids; SIGIRR: single immunoglobulin interleukin-1 receptor-related molecule; TAMR: tyro3 axl mer receptor; TLR: Toll-like receptor; TSLP: thymic stromal lymphopoietin.

Candidate Homo sapiens genes, from OCR of the figure and alias matching: SIGIRR, MYD88, IRAK1, IRAK4, TRAF6, APC, TLR4, TSLP, MSC
